Syndecan interactions

Organism: Homo sapiens
Source: Reactome R-HSA-3000170

Syndecans are type I transmembrane proteins, with an N-terminal ectodomain that contains several consensus sequences for glycosaminoglycan (GAG) attachment and a short C-terminal cytoplasmic domain. Syndecan-1 and -3 GAG attachment sites occur in two distinct clusters, one near the N-terminus and the other near the membrane-attachment site, separated by a proline and threonine-rich 'spacer'. Syndecan ectodomain sequences are poorly conserved in the family and between species, but the transmembrane and cytoplasmic domains are highly conserved. Syndecan-1 and -3 form a subfamily. Syndecan core proteins form dimers (Choi et al. 2007) and at least syndecan-3 and -4 form oligomers (Asundi & Carey 1995, Shin et al. 2012). Syndecan-1 is the major syndecan of epithelial cells including vascular endothelium. Syndecan-2 is present mostly in mesenchymal, neuronal and smooth muscle cells. Syndecan-3 is the major syndecan of the nervous system, while syndecan-4 is ubiquitously expressed but at lower levels than the other syndecans (refs in Alexopoulou et al. 2007). The core syndecan protein has three to five heparan sulfate or chondroitin sulfate chains, which interact with a variety of ligands including fibroblast growth factors, vascular endothelial growth factor, transforming growth factor-beta, fibronectin, collagen, vitronectin and several integrins. Syndecans may act as integrin coreceptors. Interactions between fibronectin and syndecans are modulated by tenascin-C.
Syndecans bind a wide variety of soluble and insoluble ligands, inckluding extracellular matrix components, cell adhesion molecules, growth factors, cytokines, and proteinases. As the cleaved ectodomains of syndecans retain the ability to bind ligands, ectodomain shedding is a mechanism for releasing soluble effectors that may compete for ligands with their cell-bound counterparts (Kainulainen et al. 1998). Shed ectodomains are found in inflammatory fluids (Subramanian et al. 1997) and may induce the proliferation of cancer cells (Maeda et al. 2004).
PMID: 15774861, 22203420, 16253987, 9565572, 7592855, 20565253, 14744776, 17097330, 9169435

Part of: Non-integrin membrane-ECM interactions

Steps, following the curated links (steps without a link are placed after those that make their inputs):

1. Syndecan-4 binds PI(4,5)P2
PIP2 + Syndecan-4 => Syndecan-4:PI(4,5)P2
Location: plasma membrane
Syndecans have attached heparan sulfate (HS) and to a lesser extent chondroitin sulfate (CS) chains. These allow interactions with a large number of proteins. Syndecans are also signalling molecules, interacting with cytoplasmic proteins. Most studies have involved syndecan-4 (Multhaupt et al. 2009). Zebrafish and murine syndecan-4 V regions bind the membrane lipid phosphatidylinositol 4,5-bisphosphate (PI(4,5)P2) undergoing a shape change revealed by NMR spectroscopy (Oh et al. 1998, Whiteford et al. 2008). The resulting complex is able to bind protein kinase C alpha which is persistently activated in the absence of Ca2+ (Oh et al. 1997, Lee et al. 1998, Keum et al. 2004).
Where:
  PIP2 = 1-phosphatidyl-1D-myo-inositol 4,5-bisphosphate(5-)
  Syndecan-4 = any of HS(1)-SDC4, HS(2)-SDC4, HS(3)-SDC4, HS(4)-SDC4, HS(5)-SDC4, HS(6)-SDC4
  HS(1)-SDC4: with O-xylosyl-L-serine
  HS(2)-SDC4: with O-xylosyl-L-serine
  HS(3)-SDC4: with O-xylosyl-L-serine
  HS(4)-SDC4: with O-xylosyl-L-serine
  HS(5)-SDC4: with O-xylosyl-L-serine
  HS(6)-SDC4: with O-xylosyl-L-serine
  Syndecan-4:PI(4,5)P2 = complex of PIP2, Syndecan-4
PMID: 20083849, 9553124, 18753130, 9582338, 9115237, 14670076, 17097330
Next: step 2

2. Syndecan-4:PI(4,5)P2 binds PKC alpha:DAG
Syndecan-4:PI(4,5)P2 + Protein Kinase C, alpha type: DAG => Syndecan-4:PI(4,5)P2:Protein kinase C, alpha type:DAG
Location: plasma membrane
Syndecans have attached heparan sulfate (HS) and to a lesser extent chondroitin sulfate (CS) chains. These allow interactions with a large number of proteins. Various enzymes involved in post-translational HS chain modifications produce unique binding motifs that selectively recognize different proteins (Tkachenko et al. 2005).
Syndecans are also signalling molecules, interacting with cytoplasmic proteins. Most of the work done has involved syndecan-4 (Multhaupt et al. 2009). Zebrafish and murine syndecan-4 V regions bind the membrane lipid phosphatidylinositol 4,5-bisphosphate (PI(4,5)P2) undergoing a shape change revealed by NMR spectroscopy (Oh et al. 1998, Whiteford et al. 2008). The resulting complex is able to bind protein kinase C alpha which is persistently activated in the absence of Ca2+ (Oh et al. 1997, Lee et al. 1998, Keum et al. 2004).
Where:
  Protein Kinase C, alpha type: DAG = complex of PRKCA, DAG
  DAG = 1,2-diacyl-sn-glycerol
  Syndecan-4:PI(4,5)P2:Protein kinase C, alpha type:DAG = complex of Syndecan-4:PI(4,5)P2, Protein Kinase C, alpha type: DAG
PMID: 15774861, 20083849, 9553124, 18753130, 9582338, 9115237, 14670076, 17097330

3. Syndecan-1 binds collagen types I, III, V
Syndecan-1 [plasma membrane] + Collagen types I, III, V [extracellular region] => Syndecan-1:Collagen types I, III, V [plasma membrane]
Syndecans have attached heparan sulfate (HS) and to a lesser extent chondroitin sulfate (CS) chains. These allow interactions with a large number of proteins. Various enzymes involved in post-translational HS chain modifications produce unique binding motifs that selectively recognize different proteins (Tkachenko et al. 2005). HS chains facilitate interactions of syndecan-1 with extracellular matrix proteins, including several types of collagen (type I, III and V - Koda et al. 1985). It is thought that syndecans often act in concert with other receptors, e.g. alphavbeta3 and alphavbeta5 integrins cooperate with syndecan-1 during adhesion to vitronectin (Beauvais et al. 2004, McQuade et al. 2006) while alpha2beta1 and alpha6beta4 integrins cooperate with syndecans during adhesion to laminin (laminin alpha-1 Hozumi et al. 2006, laminin gamma-2, Ogawa et al. 2007). Similarly syndecan-1 appears to support integrin alpha2Beta1-mediated adhesion to collagen (human to cow collagen I - Vuoriluoto et al. 2008). This relationship between syndecans and co-receptors is not well understood (Alexopoulou et al. 2007). Syndecan-null mice have subtle phenotypes when compared with mice deficient in HS chain synthesis or modification (Echtermeyer et al. 2001, Ishiquro et al. 2001, Götte et al. 2002).
Where:
  Syndecan-1 = any of HS(1)-SDC1, HS(2)-SDC1, HS(3)-SDC1, HS(4)-SDC1, HS(5)-SDC1, HS(6)-SDC1
  HS(1)-SDC1: with O-xylosyl-L-serine
  HS(2)-SDC1: with O-xylosyl-L-serine
  HS(3)-SDC1: with O-xylosyl-L-serine
  HS(4)-SDC1: with O-xylosyl-L-serine
  HS(5)-SDC1: with O-xylosyl-L-serine
  HS(6)-SDC1: with O-xylosyl-L-serine
  Collagen types I, III, V = any of Collagen type I fibril, Collagen type III fibril, Collagen V
  Syndecan-1:Collagen types I, III, V = complex of Collagen types I, III, V, Syndecan-1
PMID: 15774861, 17314405, 16945929, 11160142, 18657535, 15479743, 16720645, 3159726, 11585825, 11923257, 17097330

4. Syndecan-2 binds CASK
CASK [cytosol] + Syndecan-2 [plasma membrane] => Syndecan-2:CASK [plasma membrane]
Syndecans have attached heparan sulfate (HS) and to a lesser extent chondroitin sulfate (CS) chains. These allow interactions with a large number of proteins. Various enzymes involved in post-translational HS chain modifications produce unique binding motifs that selectively recognize different proteins (Tkachenko et al. 2005). Syndecan-null mice have subtle phenotypes when compared with mice deficient in HS chain synthesis or modification (Echtermeyer et al. 2001, Ishiquro et al. 2001, Götte et al. 2002). GPI-anchored glypicans and matrix HSPGs such as perlecan may compensate for the absence of syndecans.
Syndecans are also signalling molecules, interacting with cytoplasmic proteins. Syndecan-2 binds the kinase Ca2+/calmodulin associated serine/threonine kinase (CASK), a membrane-associated guanylate kinase (MAGUK) associated with intercellular junctions (Hsueh et al. 1998).
Where:
  Syndecan-2 = any of HS(1)-SDC2, HS(2)-SDC2, HS(3)-SDC2, HS(4)-SDC2, HS(5)-SDC2, HS(6)-SDC2
  HS(1)-SDC2: with O-xylosyl-L-serine
  HS(2)-SDC2: with O-xylosyl-L-serine
  HS(3)-SDC2: with O-xylosyl-L-serine
  HS(4)-SDC2: with O-xylosyl-L-serine
  HS(5)-SDC2: with O-xylosyl-L-serine
  HS(6)-SDC2: with O-xylosyl-L-serine
  Syndecan-2:CASK = complex of CASK, Syndecan-2
PMID: 15774861, 9660869, 11160142, 11585825, 11923257, 17097330

5. TNC binds Syndecan-3
TNC [extracellular region] + Syndecan-3 [plasma membrane] => TNC:Syndecan-3 [plasma membrane]
Tenascins are a family of 4 oligomeric extracellular glycoproteins, tenascin (TN) C, R, X, and W. In rotary shadowing images TNC is seen as a symmetrical structure called a hexabrachion (Erickson & Iglesias 1984). This hexamer is formed from initial trimers (Kammerer et al. 1988). All members of the family are believed able to form trimers but only C, R and W have the extra cysteine required for form hexamers. All have amino-terminal heptad repeats, epidermal growth factor (EGF)-like repeats, fibronectin type III domain repeats, and a carboxyl-terminal fibrinogen-like globular domain (Hsia & Schwartzbauer 2005). TNC was the first of the family to be discovered and is the best characterised (Midwood et al. 2011). Its subunits vary greatly in size (between 190 and 330 kDa of the tenascin-C monomer) due to glycosylation and splicing isoforms (Joester & Faissner 1999). During embryonic development TNC is expressed in neural, skeletal, and vascular tissues. In adults it is detectable only in tendon and tissues undergoing remodeling processes such as wound repair and neovascularization, or in pathological processes such as inflammation and tumorigenesis. TNR forms dimers and trimers (Norenberg et al. 1992) and is expressed only in the developing and adult central nervous system. TNC and TNR-null mice (single and double knock-outs) have surprisingly normal gross phenotypes, but exhibit behavioural and wound healing abnormalities (Mackie & Tucker 1999, Montag-Sallaz & Montag 2003). TNX (termed tenascin-Y in chicken) is the largest member of the family and is widely expressed during development, but in adults is limited to musculoskeletal, cardiac, and dermal tissue. It can form trimers, though it lacks the amino-terminal cysteine residues involved in hexamer formation. It is clearly associated with a variant of a heritable connective tissue disorder known as Ehler-Danlos Syndrome, which is associated with fibrillar collagen defects (Burch et al. 1997, Mao et al. 2002). TNY is thought to be an avian orthologue of TNX (Chiquet-Ehrismann 2004). TNW, first identified in zebrafish (Weber et al. 1998), is the least well characterized member of the tenascin family. It forms trimers and is expressed in developing skeletal tissue, neural crest cells and kidney, a pattern that partially overlaps with TN-C.
TNC binds syndecan-3 (Salmivirta et al. 1991, Koyama et al. 1996) Syndecans are type I transmembrane proteins, with an N-terminal ectodomain that contains several consensus sequences for glycosaminoglycan attachment and a short C-terminal cytoplasmic domain. Syndecan-1 and -3 glycosaminoglycan attachment sites occur in two distinct clusters, one near the N-terminus and the other near the membrane-attachment site, separated by a proline and threonine-rich 'spacer'. Syndecan ectodomain sequences are poorly conserved in the family and between species, but the transmembrane and cytoplasmic domains are highly conserved. Syndecan-1 and -3 form a subfamily. Syndecan-3 on the cell surface is frequently oligomeric (Asundi & Carey 1995). Syndecans bind extracellular ligands via their attached heparan sulphate chains, playing roles in cell to matrix and cell to cell adhesion.
Where:
  Syndecan-3 = any of HS(1)-SDC3, HS(2)-SDC3, HS(3)-SDC3, HS(4)-SDC3, HS(5)-SDC3, HS(6)-SDC3
  HS(1)-SDC3: with O-xylosyl-L-serine
  HS(2)-SDC3: with O-xylosyl-L-serine
  HS(3)-SDC3: with O-xylosyl-L-serine
  HS(4)-SDC3: with O-xylosyl-L-serine
  HS(5)-SDC3: with O-xylosyl-L-serine
  HS(6)-SDC3: with O-xylosyl-L-serine
  TNC:Syndecan-3 = complex of TNC, Syndecan-3
PMID: 10358070, 6482952, 9288108, 15932878, 7592855, 21818551, 1708391, 12882316, 9552162, 10547346, 9553121, 15094113, 1375037, 11925569, 8676253

6. Syndecans 1, 2 & 4 bind VTN
Syndecans 1, 2 & 4 [plasma membrane] + VTN [extracellular region] => Syndecan-1, 2 & 4:VTN [plasma membrane]
Syndecans have attached heparan sulfate (HS) and to a lesser extent chondroitin sulfate (CS) chains. These allow interactions with a large number of proteins, including vitronectin (VTN) (Wilkins-Port & McKeown-Longo 1996, Wilkins-Port et al. 2003). It is thought that syndecans often act in concert with other receptors, e.g. integrins alphavbeta3 and alphavbeta5 cooperate with syndecan-1 during adhesion to vitronectin (Beauvais et al. 2004, McQuade et al. 2006) while alpha2beta1 and alpha6beta4 integrins cooperate with syndecans during adhesion to laminin (laminin alpha-1 Hozumi et al. 2006, laminin gamma-2, Ogawa et al. 2007). This relationship between syndecans and co-receptors is not well understood (Alexopoulou et al. 2007). Syndecan-null mice have subtle phenotypes when compared with mice deficient in HS chain synthesis or modification (Echtermeyer et al. 2001, Ishiquro et al. 2001, Götte et al. 2002). GPI-anchored glypicans and matrix HSPGs such as perlecan may compensate for the absence of syndecans.
Where:
  Syndecans 1, 2 & 4 = any of Syndecan-1, Syndecan-2, Syndecan-4
  Syndecan-1, 2 & 4:VTN = complex of Syndecans 1, 2 & 4, VTN
PMID: 15774861, 17314405, 14681059, 16945929, 11160142, 15479743, 16720645, 11585825, 11923257, 9164657, 17097330

7. Syndecan-1 binds fibronectin
Fibronectin matrix [extracellular region] + Syndecan-1 [plasma membrane] => Syndecan-1:Fibronectin matrix [plasma membrane]
Syndecans have attached heparan sulfate (HS) and to a lesser extent chondroitin sulfate (CS) chains. These allow interactions with a large number of proteins. Various enzymes involved in post-translational HS chain modifications produce unique binding motifs that selectively recognize different proteins (Tkachenko et al. 2005). Syndecans binds with extracellular matrix proteins, including fibronectin (Human syndecan-1, Saunders & Bernfield 1988; rat syndecan-4 in Woods et al. 2000; rat syndecan-2 to bovine fibronectin in Klass & Woods 2000). Syndecan-1 functions to regulate integrin activity and fibronectin fibril assembly (Stepp et al. 2010).
Where:
  Syndecan-1:Fibronectin matrix = complex of Fibronectin matrix, Syndecan-1
PMID: 22203420, 15774861, 10639336, 16253987, 10640397, 2963012, 7592855, 20580707, 17097330

8. Syndecan-1 binds Integrin alphaVbeta3
Syndecan-1 + Integrin alphaVbeta3 => Syndecan-1:Integrin alphaVbeta3
Location: plasma membrane
Syndecans have attached heparan sulfate (HS) and to a lesser extent chondroitin sulfate (CS) chains. These allow interactions with a large number of proteins. Various enzymes involved in post-translational HS chain modifications produce unique binding motifs that selectively recognize different proteins (Tkachenko et al. 2005). It is thought that syndecans often act in concert with other receptors, e.g. alphavbeta3 and alphavbeta5 integrins cooperate with syndecan-1 during adhesion to vitronectin (Beauvais et al. 2004, McQuade et al. 2006). The relationship between syndecans and co-receptors is not well understood (Alexopoulou et al. 2007). Syndecan-null mice have subtle phenotypes when compared with mice deficient in HS chain synthesis or modification (Echtermeyer et al. 2001, Ishiquro et al. 2001, Götte et al. 2002).
Where:
  Integrin alphaVbeta3 = complex of ITGB3, ITGAV(31-1048)
  Syndecan-1:Integrin alphaVbeta3 = complex of Syndecan-1, Integrin alphaVbeta3
PMID: 15774861, 11160142, 15479743, 16720645, 11585825, 11923257, 17097330

9. Syndecan-1 binds Integrins alpha2beta1, (alpha6beta4)
Syndecan-1 + Integrin alpha2beta1, (alpha6beta4) => Syndecan-1:Integrin alpha2beta1 (alpha6beta4)
Location: plasma membrane
Syndecans have attached heparan sulfate (HS) and to a lesser extent chondroitin sulfate (CS) chains. These allow interactions with a large number of proteins. Various enzymes involved in post-translational HS chain modifications produce unique binding motifs that selectively recognize different proteins (Tkachenko et al. 2005). It is thought that syndecans often act in concert with other receptors. Alpha2beta1 and alpha6beta4 integrins cooperate with syndecan-1 (SDC1) during adhesion to laminins (laminin alpha-1 Hozumi et al. 2006, laminin gamma-2, Ogawa et al. 2007, Wang et al. 2010). Interaction betweey SDC1 and alpha2beta1 integrin regulates cell adhesion to collagen (Vuoriluoto et al. 2008). SDC1 associates directly with the alphaVBeta3 and alphaVBeta5 integrins via its extracellular domain (Beauvais et al. 2004, McQuade et al. 2006). This association is required for integrin activation in a variety of carcinomas and probably reflects a generic role for the syndecan family as signaling 'hubs' at ECM adhesion sites (Fig. 1, Rapraeger 2013).
The relationship between syndecans and co-receptors is not well understood (Alexopoulou et al. 2007). Syndecan-null mice have subtle phenotypes when compared with mice deficient in HS chain synthesis or modification (Echtermeyer et al. 2001, Ishiquro et al. 2001, Götte et al. 2002). GPI-anchored glypicans and matrix HSPGs such as perlecan may compensate for the absence of syndecans.
Where:
  Integrin alpha2beta1, (alpha6beta4) = any of ITGA2:ITGB1, Integrin alphaVbeta3, Integrin alphaVbeta5, Integrin alpha6beta4
  ITGA2:ITGB1 = complex of ITGB1, ITGA2
  Integrin alphaVbeta5 = complex of ITGAV(31-1048), ITGB5
  Integrin alpha6beta4 = complex of ITGA6(24-1130), ITGB4
  Syndecan-1:Integrin alpha2beta1 (alpha6beta4) = complex of Syndecan-1, Integrin alpha2beta1, (alpha6beta4)
PMID: 15774861, 20181947, 23375101, 17314405, 16945929, 11160142, 18657535, 15479743, 16720645, 11585825, 11923257, 17097330

10. Syndecan-2 binds TRAPPC4
Syndecan-2 + TRAPPC4 => Syndecan-2:TRAPPC4
Location: plasma membrane
Syndecans have attached heparan sulfate (HS) and to a lesser extent chondroitin sulfate (CS) chains. These allow interactions with a large number of proteins. Various enzymes involved in post-translational HS chain modifications produce unique binding motifs that selectively recognize different proteins (Tkachenko et al. 2005). Syndecan-null mice have subtle phenotypes when compared with mice deficient in HS chain synthesis or modification (Echtermeyer et al. 2001, Ishiquro et al. 2001, Götte et al. 2002). GPI-anchored glypicans and matrix HSPGs such as perlecan may compensate for the absence of syndecans.
Syndecans are also signalling molecules, interacting with cytoplasmic proteins. Syndecan-2 binds Trafficking protein particle complex subunit 4 (TRAPPC4), also known as synbindin. It appears to be involved with postsynaptic membrane trafficking (Ethell et al. 2000). Syndecan-2 expression promotes dendritic spine maturation in neurons, and requires the C2 domain (Ethell et al. 2000), suggesting that syndecan-2 and synbindin recruit intracellular vesicles to postsynaptic sites. More recently TRAPPC4 was shown to be a component of the Transport Protein Particle, involved in endoplasmic reticulum-to-Golgi transport (Fan et al. 2009).
Where:
  Syndecan-2:TRAPPC4 = complex of Syndecan-2, TRAPPC4
PMID: 15774861, 11160142, 18466758, 11585825, 11923257, 17097330, 11018053

11. Syndecan-1 binds Integrin alphaVBeta5
Syndecan-1 + Integrin alphaVbeta5 => Syndecan-1:Integrin alphaVbeta5
Location: plasma membrane
Syndecans are type I transmembrane proteins, with an N-terminal ectodomain that contains several consensus sequences for glycosaminoglycan (GAG) attachment and a short C-terminal cytoplasmic domain. Syndecan-1 and -3 GAG attachment sites occur in two distinct clusters, one near the N-terminus and the other near the membrane-attachment site, separated by a proline and threonine-rich 'spacer'. Syndecan ectodomain sequences are poorly conserved in the family and between species, but the transmembrane and cytoplasmic domains are highly conserved. Syndecan-1 and -3 form a subfamily. Syndecan core proteins form dimers (Choi et al. 2007) and at least syndecan-3 and -4 form oligomers (Asundi & Carey 1995, Shin et al. 2012). Syndecan-1 is the major syndecan of epithelial cells including vascular endothelium. Syndecan-2 is present mostly in mesenchymal, neuronal and smooth muscle cells. Syndecan-3 is the major syndecan of the nervous system, while syndecan-4 is ubiquitously expressed but at lower levels than the other syndecans (refs in Alexopoulou et al. 2007).
Syndecans have attached heparan sulfate (HS) and to a lesser extent chondroitin sulfate (CS) chains. These allow interactions with a large number of proteins. Various enzymes involved in post-translational HS chain modifications produce unique binding motifs that selectively recognize different proteins (Tkachenko et al. 2005). It is thought that syndecans often act in concert with other receptors, e.g. integrins alphavbeta3 and alphavbeta5 cooperate with syndecan-1 during adhesion to vitronectin (Beauvais et al. 2004, McQuade et al. 2006). The relationship between syndecans and co-receptors is not well understood (Alexopoulou et al. 2007). Syndecan-null mice have subtle phenotypes when compared with mice deficient in HS chain synthesis or modification (Echtermeyer et al. 2001, Ishiquro et al. 2001, Götte et al. 2002). GPI-anchored glypicans and matrix HSPGs such as perlecan may compensate for the absence of syndecans.
Where:
  Syndecan-1:Integrin alphaVbeta5 = complex of Syndecan-1, Integrin alphaVbeta5
PMID: 15774861, 11160142, 15479743, 16720645, 11585825, 11923257, 17097330

12. Syndecan-1 binds THBS1
Syndecan-1 [plasma membrane] + THBS1 [extracellular region] => Syndecan-1:THBS1 [plasma membrane]
Syndecans have attached heparan sulfate (HS) and to a lesser extent chondroitin sulfate (CS) chains. These allow interactions with a large number of proteins, including heparin-binding growth factors such as fibroblast growth factors (Kiefer et al. 1990, Bernfield & Hooper 1991, Steinfeld et al. 1996), vascular endothelial growth factors (VEGFs) and transforming growth factor-Beta (Chen et al. 2000, Ishiguro et al. 2002). Various enzymes involved in post-translational HS chain modifications produce unique binding motifs that selectively recognize different proteins (Tkachenko et al. 2005). HS chains facilitate interactions of syndecan-1 with extracellular matrix proteins, including thrombospondin-1 (Sun et al. 1989, Lebakken & Rapraeger 1996, Adams et al. 2001, Yoneda & Couchman 2003). Syndecan-null mice have subtle phenotypes when compared with mice deficient in HS chain synthesis or modification (Echtermeyer et al. 2001, Ishiquro et al. 2001, Götte et al. 2002). GPI-anchored glypicans and matrix HSPGs such as perlecan may compensate for the absence of syndecans.
Where:
  Syndecan-1:THBS1 = complex of Syndecan-1, THBS1
PMID: 12975610, 11257118, 12714039, 11585825, 17097330, 15774861, 8601596, 2144898, 14976204, 1785801, 8609172, 11160142, 11923257, 2521631

13. Syndecans 2, (4) bind TGFB1
Syndecans 2, (4) [plasma membrane] + TGFB1 [extracellular region] => Syndecans 2, (4):TGFB1 [plasma membrane]
Syndecans have attached heparan sulfate (HS) and to a lesser extent chondroitin sulfate (CS) chains. These allow interactions with a large number of proteins, including transforming growth factor-Beta (Chen et al. 2000, Ishiguro et al. 2002). Various enzymes involved in post-translational HS chain modifications produce unique binding motifs that selectively recognize different proteins (Tkachenko et al. 2005). HS chains facilitate interactions of syndecan-1 with extracellular matrix proteins, including fibronectin (Saunders & Bemfield 1988, Woods et al. 2000), vitronectin, several types of collagen (type I, III and V Koda et al. 1985), and thrombospondin-1 (Sun et al. 1989, Yoneda & Couchman 2003). It is thought that syndecans often act in concert with other receptors, e.g. alphavbeta3 and alphavbeta5 integrins cooperate with syndecan-1 during adhesion to vitronectin (Beauvais et al. 2004, McQuade et al. 2006) while alpha2beta1 and alpha6beta4 integrins cooperate with syndecans during adhesion to laminin (laminin alpha-1 Hozumi et al. 2006, laminin gamma-2, Ogawa et al. 2007). The relationship between syndecans and co-receptors is not well understood (Alexopoulou et al. 2007). Syndecan-null mice have subtle phenotypes when compared with mice deficient in HS chain synthesis or modification (Echtermeyer et al. 2001, Ishiquro et al. 2001, Götte et al. 2002). GPI-anchored glypicans and matrix HSPGs such as perlecan may compensate for the absence of syndecans. Syndecans are also signalling molecules, interacting with cytoplasmic proteins. Most of the work done has involved syndecan-4 (Multhaupt et al. 2009). Zebrafish and murine syndecan-4 V regions bind the membrane lipid phosphatidylinositol 4,5 bisphosphate (PtdIns4,5P2) undergoing a shape change revealed by NMR spectroscopy (Whiteford et al. 2008). The resulting complex is able to bind protein kinase C alpha which is persistently activated in the absence of Ca2+ (Oh et al. 1997, Lee et al. 1998, Keum et al. 2004). Syndecan-2 binds the kinase Ca2+/calmodulin associated serine/threonine kinase (CASK), a membrane-associated guanylate kinase (MAGUK) associated with intercellular junctions (Hsueh et al. 1998). Trafficking protein particle complex subunit 4 (TRAPPC4) is a syndecan-2 interacting protein also known as synbindin. It appears to be involved with postsynaptic membrane trafficking (Ethell et al. 2000). Syndecan-2 expression promotes dendritic spine maturation in neurons, and requires the C2 domain (Ethell et al. 2000), suggesting that syndecan-2 and synbindin recruit intracellular vesicles to postsynaptic sites. More recently TRAPPC4 was shown to be a component of the Transport Protein Particle, involved in endoplasmic reticulum-to-Golgi transport (Fan et al. 2009). The V-region of syndecan-4 interacts with the actin-bundling protein alpha-actinin (Greene et al. 2003, Choi et al. 2008, Shin et al. 2012), a direct link to the cell cytoskeleton.
Where:
  Syndecans 2, (4) = any of Syndecan-2, Syndecan-4
  Syndecans 2, (4):TGFB1 = complex of Syndecans 2, (4), TGFB1
PMID: 22203420, 15774861, 16253987, 14976204, 7592855, 12975610, 17097330

14. Syndecan-4 binds ACTN1
ACTN1 [cytosol] + Syndecan-4 [plasma membrane] => Syndecan-4:ACTN1 [plasma membrane]
Syndecans have attached heparan sulfate (HS) and to a lesser extent chondroitin sulfate (CS) chains. These allow interactions with a large number of proteins. Various enzymes involved in post-translational HS chain modifications produce unique binding motifs that selectively recognize different proteins (Tkachenko et al. 2005). Syndecan-null mice have subtle phenotypes when compared with mice deficient in HS chain synthesis or modification (Echtermeyer et al. 2001, Ishiquro et al. 2001, Götte et al. 2002). GPI-anchored glypicans and matrix HSPGs such as perlecan may compensate for the absence of syndecans. Syndecans are also signalling molecules, interacting with cytoplasmic proteins. Most of the work done has involved syndecan-4 (Multhaupt et al. 2009). The V-region of syndecan-4 interacts with the actin-bundling protein alpha-actinin (Greene et al. 2003, Choi et al. 2008, Shin et al. 2012), a direct link to the cell cytoskeleton.
Where:
  Syndecan-4:ACTN1 = complex of ACTN1, Syndecan-4
PMID: 15774861, 20083849, 22203420, 12493766, 18621433, 11160142, 11585825, 11923257, 17097330

15. Syndecans 1, 2, 4, (3) bind FGF2
SDC1, 2, 4, (3) [plasma membrane] + FGF2(143-288) [extracellular region] => SDC1,2,4,(3):FGF2 [plasma membrane]
Syndecans have attached heparan sulfate (HS) and to a lesser extent chondroitin sulfate (CS) chains. These allow interactions with a large number of proteins, including heparin-binding growth factors such as fibroblast growth factors (FGFs), mediating interaction with FGF receptors (Kiefer et al. 1990, Bernfield & Hooper 1991, Steinfeld et al. 1996, Chua et al. 2004). Various enzymes involved in post-translational HS chain modifications produce unique binding motifs that selectively recognize different proteins (Tkachenko et al. 2005).
Where:
  SDC1, 2, 4, (3) = any of Syndecan-1, Syndecan-2, Syndecan-4, Syndecan-3
  SDC1,2,4,(3):FGF2 = complex of SDC1, 2, 4, (3), FGF2(143-288)
PMID: 22203420, 15774861, 14684627, 16253987, 2144898, 8609172, 1785801, 7592855, 17097330

Members (20): ACTN1, CASK, FGF2, ITGA2, ITGA6, ITGAV, ITGB1, ITGB3, ITGB4, ITGB5, PRKCA, SDC1, SDC2, SDC3, SDC4, TGFB1, THBS1, TNC, TRAPPC4, VTN